MRPS10: pathway-derived functional interactions
Reactome functional interaction network. Organism: Homo sapiens.

- MRPS10 acts on [catalysis, same complex, shared input] GADD45GIP1, MRPL1, MRPL10, MRPL11, MRPL12, MRPL13, MRPL14, MRPL15, MRPL16, MRPL17, MRPL18, MRPL19, MRPL2, MRPL20, MRPL21, MRPL22, MRPL23, MRPL24, MRPL27, MRPL28, MRPL3, MRPL30, MRPL32, MRPL33, MRPL34, MRPL35, MRPL36, MRPL37, MRPL38, MRPL39, MRPL4, MRPL40, MRPL41, MRPL42, MRPL43, MRPL44, MRPL45, MRPL46, MRPL47, MRPL48, MRPL49, MRPL50, MRPL51, MRPL52, MRPL53, MRPL54, MRPL55, MRPL57, MRPL58, MRPL9, OXA1L.
- MRPS10 is functionally linked, without direction, to [same complex, shared input] GFM1, GFM2, LONP1, MRRF, MTIF2, MTIF3, MTRF1L, TUFM.
- MRPS10 is functionally linked, without direction, to [same complex] AURKAIP1, CHCHD1, DAP3, ERAL1, KGD4, MRPS11, MRPS12, MRPS14, MRPS15, MRPS16, MRPS17, MRPS18A, MRPS18B, MRPS18C, MRPS2, MRPS21, MRPS22, MRPS23, MRPS24, MRPS25, MRPS26, MRPS27, MRPS28, MRPS30, MRPS31, MRPS33, MRPS34, MRPS35, MRPS5, MRPS6, MRPS7, MRPS9, PTCD3.